Organism: Bacillus subtilis 168
Source: SubtiWiki functional category

Genes and their functions:
- aadK (BSU_26790): resistance to streptomycin
   product: aminoglycoside 6-adenylyltransferase
- bceA (BSU_30380): protection of cell wall biosynthetic targets from inhibition by antimicrobial peptides
   product: ABC transporter (ATP-binding protein) for target protection of cell wall synthesis
   reaction: releaves intermediates of the lipid II cycle from the inhibitory interaction with antimicrobial peptides such as bacitracin [PMID 31871088]
   effectors: the activity of the bceA-bceB ABC transporter is inhibited by heptaprenyl pyrophosphate which accumulates in a ytpB mutant [PMID 24806199]
   localization: membrane associated (via bceB) [PMID 12890034]
- bceB (BSU_30370): protection of cell wall biosynthetic targets from inhibition by antimicrobial peptides
   product: ABC transporter for target protection of cell wall synthesis
   reaction: binds bacitracin, KD: 60 nM [PMID 25118291]; inhibits bceS autophosphorylation activity in the absence of bacitracin [PMID 25118291]; releaves intermediates of the lipid II cycle from the inhibitory interaction with antimicrobial peptides such as bacitracin [PMID 31871088]
   effectors: the activity of the bceA-bceB ABC transporter is inhibited by heptaprenyl pyrophosphate which accumulates in a ytpB mutant [PMID 24806199]
   localization: cell membrane (according to UniProt)
- bceR (BSU_30400): resistance against toxic peptides
   product: two-component response regulator (OmpR family)
   modification: phosphorylated by bceS on an Asp residue
   localization: cytoplasm (according to Swiss-Prot)
- bceS (BSU_30390): resistance against toxic peptides
   product: two-component sensor kinase
   reaction: autophosphorylation, phosphorylation of bceR; ATP + protein L-histidine => ADP + protein N-phospho-L-histidine (according to UniProt)
   effectors: binding of bceB in the absence of bacitracin inhibits bceS autophosphorylation [PMID 25118291]
   modification: autophosphorylation on a His residue
   localization: cell membrane (according to Swiss-Prot)
- bmr (BSU_24010): multidrug resistance
   product: multidrug-efflux transporter
- bmrA (BSU_34820): multiple antibiotic resistance
   product: multidrug ABC transporter (ATP-binding protein)
   localization: membrane [PMID 10092453]
- bmrC (BSU_09710): multiple antibiotic resistance
   product: multidrug ABC transporter (ATP-binding protein)
   localization: cell membrane [PMID 10092453]
- bmrD (BSU_09720): multiple antibiotic resistance
   product: multidrug ABC transporter (ATP-binding protein)
   localization: cell membrane [PMID 10092453]
- bmrR (BSU_24020): regulation of multidrug resistance
   product: transcriptional activator (MerR family)
- bmrU (BSU_24000): multidrug resistance
   product: multidrug resistance protein
- cah (BSU_03180): resistance to cephalosporin C
   product: cephalosporin C deacetylase)
   EC: 3.1.1.41
   reaction: cephalosporin C + H2O => acetate + deacetylcephalosporin C + H+ (according to UniProt)
   localization: cytoplasm (according to Swiss-Prot)
- ebrA (BSU_17300): multidrug resistance
   product: multidrug efflux transporter
   localization: cell membrane [PMID 17417881]
- ebrB (BSU_17290): multidrug resistance
   product: multidrug efflux transporter
   localization: cell membrane [PMID 17417881]
- flhG (BSU_16410): determination of flagellation pattern, activation of flhF
   product: GTPase activating protein
   reaction: ATP + H2O => ADP + H+ + phosphate; binds flhF and stimulates its GTPase activity [PMID 22056770]; controls the distance between the flagellar bodies [PMID 23190039]
   localization: cytoplasm (homogeneous) and flagellar basal body [PMID 25733861, 16479537]
- floA (BSU_25380): control of membrane fluidity
   product: flottilin-like protein
   reaction: controls protease activity of ftsH [PMID 24222488]
   localization: membrane [PMID 18763711]; co-localizes with floT in discrete foci in the membrane [PMID 20713508]; forms focal structure in the cytoplasma membrane [PMID 22753055]; 13 foci floA of are detected in strain 3610 [PMID 25909364]
- fosB (BSU_17840): confers resistence against antimicrobial compounds from B. amyloliquefaciens
   product: fosfomycin resistance protein
   cofactors: Mg2+ [PMID 11244082]
   localization: cytoplasm (according to Swiss-Prot)
- liaF (BSU_33100): control of liaR activity
   product: negative effector of liaS
   reaction: inhibitor of liaS kinase activity, maintains liaS in the phosphatase state in the absence of the stress signal [PMID 23279150]
   localization: cell membrane (according to UniProt)
- liaG (BSU_33110): unknown
   localization: cell membrane [PMID 35604119]
- liaH (BSU_33120): resistance against oxidative stress and cell wall antibiotics, protein secretion
   product: accessory subunit of the tatAY-tatCY protein secretion complex
   localization: variable (spotty) protein [PMID 16479537]; throughout the cytoplasm under non-inducing conditions [PMID 24666271]; co-localizes with liaI in distinct static spots at the cytoplasma membrane under stress conditions [PMID 24666271]
- liaI (BSU_33130): resistance against oxidative stress and cell wall antibiotics
   product: membrane anchor for liaH
   localization: cell membrane [PMID 24666271]; forms highly dynamic membrane-associated foci under non-inducing conditions [PMID 24666271]; co-localizes with liaH in distinct static spots at the cytoplasma membrane under stress conditions [PMID 24666271]
- liaR (BSU_33080): regulation of the liaI-liaH-liaG-liaF-liaS-liaR operon
   product: two-component response regulator
   reaction: regulation of the  liaI-liaH-liaG-liaF-liaS-liaR operon in response to bacitracin
   modification: phosphorylation on a Asp residue by liaS
   localization: cytoplasm (according to Swiss-Prot)
- liaS (BSU_33090): control of liaR activity in response to bacitracin
   product: two-component sensor kinase
   reaction: autophosphorylation, phosphorylation of liaR; dephosphorylation of liaR in the absence of the stress signal [PMID 23279150]; ATP + protein L-histidine => ADP + protein N-phospho-L-histidine (according to UniProt)
   effectors: LiaS kinase activity is inhibited by liaF, phosphatase acitivity is maintained by liaF in the absence of the stress signal [PMID 23279150]
   modification: autophosphorylation on a His residue
   localization: cell membrane (according to UniProt)
- lmrA (BSU_02680): regulation of lincomycin resistance
   product: transcriptional regulator
   effectors: flavonoids such as quercetin serve as inducers, binding results in release from DNA [PMID 17483215]
- lmrB (BSU_02670): resistance to lincomycin
   product: lincomycin-resistance protein
   localization: cell membrane (according to UniProt)
- mdr (BSU_03070): drug resistance
   product: multidrug-efflux transporter (puromycin, nerfloxacin, tosufloxacin)
   localization: cell membrane (according to UniProt)
- mdtP (BSU_32880): multidrug resistance
   product: multidrug-efflux transporter
   localization: cell membrane (according to UniProt),  membrane associated [PMID 18763711]
- mdtR (BSU_32870): regulation of the multidrug-resistance mdtR-mdtP operon
   product: transcription repressor (MarR family)
- mmr (BSU_37570): resistance to methylenomycin A
   product: methylenomycin A resistance protein
   localization: cell membrane (according to UniProt)
- mta (BSU_36600): regulation of multidrug-efflux transporter genes
   product: transcriptional activator (MerR family)
   localization: cytoplasm (according to Swiss-Prot)
- penP (BSU_18800): resistance to beta-lactam antibiotics
   product: beta-lactamase
   EC: 3.5.2.6
   reaction: β-lactam + H2O => substituted β-amino acid (according to UniProt)
   localization: extracellular (signal peptide) [PMID 18957862]
- pps (BSU_18830): resistance to rifampicin
   product: similar to rifampicin phosphotransferase
- psdA (BSU_34700): export of toxic peptides
   product: ABC transporter (ATP-binding protein)
   localization: membrane associated (via psdB) [PMID 10092453]
- psdB (BSU_34690): export of toxic peptides
   product: ABC transporter (permease)
   localization: cell membrane (according to UniProt)
- psdR (BSU_34720): resistance against toxic peptides
   product: two-component response regulator (OmpR family)
   effectors: phosphorylation likely affects DNA-binding activity
   modification: phosphorylated by psdS on an Asp residue
   localization: cytoplasm (according to Swiss-Prot)
- psdS (BSU_34710): resistance against toxic peptides
   product: two-component sensor kinase
   reaction: autophosphorylation, phosphorylation of psdR; ATP + protein L-histidine => ADP + protein N-phospho-L-histidine (according to UniProt)
   modification: autophosphorylation on a His residue
   localization: cell membrane (according to UniProt)
- satA (BSU_40740): resistance to streptothricine
   product: streptothricine acetyl-transferase
   reaction: acetylation of streptothricin at the expense of acetyl-CoA [PMID 28842538]; acetyl-CoA + streptothricin D => CoA + H+ + Nβ-acetylstreptothricin D (according to UniProt); acetyl-CoA + streptothricin F => CoA + H+ + Nβ-acetylstreptothricin F (according to UniProt)
   kinetics: Km (streptothricine): 1 M [PMID 28842538]; Km (acetyl-CoA): 107 M [PMID 28842538]
- sigM (BSU_09520): adaptation to inhibitors of peptidoglycan synthesis
   product: RNA polymerase ECF-type sigma factor sigM
   effectors: expression of csbB in the absence of yfhO causes constitutive activation of sigM [PMID 23632331]; shortage of available bactoprenol causes sigM activation [PMID 23632331]; antibiotics that block UndP recycling result in activation of SigM [PMID 38683856]; SigM is released from the YhdL-YhdK complex upon undecaprenyl-phosphate limitation [PMID 38683856]
- sppA (BSU_29530): resistance to lantibiotics
   product: signal peptide protease
   reaction: serine protease that functions to cleave the remnant signal peptides left behind after protein secretion and cleavage by signal peptidases
   localization: cell membrane [PMID 33028682, 22472423]
- sppI (BSU_29520): inhibition of sppA protease activtiy
   product: sppA regulator protein
   reaction: binds to and thereby inhibits sppA [PMID 33028682]
   localization: cell membrane [PMID 33028682]
- sunI (BSU_21490): immunity to sublancin
   product: bacteriocin producer immunity protein
   reaction: mediates immunity to sublancin [PMID 19047653]
   localization: membrane anchored protein [PMID 19047653] [PMID 18763711]
- swrC (BSU_06710): swarming motility
   product: surfactin exporter
   localization: membrane [PMID 18763711]
- tetB (BSU_40770): resistance to tetracyclin
   product: metal-tetracycline/H+ antiporter
   reaction: export of tetracyclin (according to Uniprot)
   localization: cell membrane (according to UniProt)
- tetL (BSU_40780): control of tetB expression
   product: tetracycline resistance leader peptide
- tlrB (BSU_39010): resistance against tylosin
   product: 23S rRNA (guanine-N(1)-)-methyltransferase
   reaction: methylates G748 of 23S rRNA in the peptide exit tunnel [PMID 31719185]
- tmrB (BSU_03140): resistance to tunicamycin
   product: tunicamycin resistance protein
   localization: cell membrane (according to UniProt)
- vmlR (BSU_05610): dissociation of antibiotics (virginiamycin M, lincomycin) from the ribosome
   product: ABCF ATPase
   localization: cytoplasm [PMID 30597160]
- ybxI (BSU_02090): unknown
   product: beta-lactamase
   EC: 3.5.2.6
   reaction: β-lactam + H2O => substituted β-amino acid (according to UniProt)
   localization: extracellular (signal peptide) [PMID 18957862]
- ydbS (BSU_04590): confers resistence against antimicrobial compounds from B. amyloliquefaciens
   localization: cell membrane (according to UniProt)
- ydbT (BSU_04600): confers resistence against antimicrobial compounds from B. amyloliquefaciens
   localization: cell membrane (according to UniProt)
- yerI (BSU_06640): resistance to amicoumacin
   product: amicoumacin kinase
   reaction: Phosphorylates the antibiotic amicoumacin A (Ami), leading to its inactivation [PMID 30181282]
- yfhL (BSU_08580)
   product: resistence protein (against toxic peptide sdpC)
   localization: cell membrane (according to UniProt)
- yknW (BSU_14340): resistence against sdpC toxin
   product: modulator of ABC transporter assembly
   localization: cell membrane (according to UniProt), membrane [PMID 18763711]
- yknX (BSU_14350): resistence against sdpC toxin
   product: ABC-type antimicrobial peptide exporter (permease)
   localization: membrane protein with a large extracytoplasmic domain  [PMID 22707703]
- yknY (BSU_14360): resistance to sdpC toxin
   product: ABC transporter (ATP-binding protein, exporter)
   localization: membrane associated (via yknZ) [PMID 10092453]
- yknZ (BSU_14370): resistence against sdpC toxin
   product: ABC transporter (permease)
   localization: cell membrane (according to UniProt)
- yqeZ (BSU_25390): resistance against sublancin
   product: NfeD family protein NfeD1b, serine protease
   localization: forms patch-like structures all around in the cell membrane [PMID 22753055]
- yqfB (BSU_25370): resistance against sublancin
   product: resistence protein (against sublancin)
   localization: cell membrane [PMID 22753055]
- ytnP (BSU_29890): defense against competing bacteria
   product: lactonase-homolog protein
   modification: phosphorylation on Ser-36 [PMID 17218307]
- ytrA (BSU_30460): control of cell envelope stress responses
   product: transcriptional repressor (GntR family)
- yxdJ (BSU_39660): resistance against toxic peptides
   product: two-component response regulator (OmpR family)
   modification: phosphorylated by yxdK on an Asp residue
- yxdK (BSU_39650): resistance against toxic peptides
   product: two-component sensor kinase
   reaction: autophosphorylation, phosphorylation of yxdJ; ATP + protein L-histidine => ADP + protein N-phospho-L-histidine (according to UniProt)
   modification: autophosphorylation on a His residue
   localization: cell membrane (according to UniProt)
- yxdL (BSU_39640): export of toxic peptides
   product: ABC transporter (ATP-binding protein)
   localization: plasma membrane (according to UniProt)
- yxdM (BSU_39630): export of toxic peptides
   product: ABC transporter (permease)
   localization: cell membrane (according to UniProt)
- yxeI (BSU_39540): resistance to penicillin
   product: penicillin acylase
   reaction: acylation of penicillin V [PMID 21978958]

Category: Resistance against toxins/ antibiotics

Parent categories: Lifestyles > Coping with stress
